Relations of Homo sapiens RASAL2 in Comparative Toxicogenomics Database, through Pathway Commons
Gene-to-gene relations here were derived automatically, often by joining two papers through a shared chemical. They need not mean that one gene acts on the other.

RASAL2 controls expression of BAX [PMID 34826200]; BCL2 [PMID 34826200].
RASAL2 is affected by (+)-catechin [PMID 24763279]; (-)-epigallocatechin 3-gallate [PMID 22079256]; Arsenic [PMID 18414638, 25304211]; FR900359 [PMID 37730182]; Glyphosate [PMID 31295307]; Lactic Acid [PMID 30851411]; N(alpha)-methyl-L-tryptophan [PMID 31054353]; Silver [PMID 26014281]; aflatoxin B1 [PMID 27153756]; aflatoxin M1 [PMID 30928695]; all-trans-retinoic acid [PMID 33167477]; aristolochic acid A [PMID 33212167]; benzo[a]pyrene [PMID 20064835, 20106945, 21569818, 21632981, 26238291, 30157460]; benzo[a]pyrene diol epoxide I [PMID 19150397, 20018196]; bisphenol A [PMID 31601247]; bisphenol F [PMID 31601247]; cadmium atom [PMID 35301059]; cadmium dichloride [PMID 26472689]; caffeine [PMID 35688186]; cisplatin [PMID 27392435, 27594783]; copper(II) sulfate [PMID 19549813]; coumarin [PMID 35688186]; crocidolite asbestos [PMID 18687144]; cyclosporin A [PMID 25562108]; cylindrospermopsin [PMID 24921660].
RASAL2 is affected by doxorubicin [PMID 29803840]; fulvestrant [PMID 31601247]; hydrogen peroxide [PMID 18951874]; methyl methanesulfonate [PMID 23649840]; methylmercury chloride [PMID 23179753, 28001369]; phenobarbital [PMID 19159669]; potassium chromate [PMID 22079256]; tebuconazole [PMID 30458266]; theophylline [PMID 18951874]; trichostatin A [PMID 24935251, 28542535]; valproic acid [PMID 19101580, 23179753, 25979313, 26272509, 27188386]; verteporfin [PMID 34826200].